Organism: Homo sapiens

Regulation collected from pathway and interaction resources:
1. UTS2 (Urotensin-2) activates [this gene product] [CellChatDB, CellPhoneDB, CellTalkDB, Fantom5, Guide2Pharma, HPMR, HPRD, KEGG, Ramilowski2015, Wang, connectomeDB2020, iTALK, scConnect; PMID 10499587, 10581185, 11976263, 12238917, 15109617, 15852036, 10548501, 10559967]
2. UTS2B (Urotensin-2B) activates [this gene product] [CellChatDB, CellPhoneDB, CellTalkDB, Fantom5, Guide2Pharma, HPRD, Ramilowski2015, connectomeDB2020, iTALK, scConnect; PMID 11015293, 14550283, 31556942, 17628210, 18710417, 11]
3. Signalling regulators without a cited paper, each activates [this gene product]: UCN2 [KEGG]

Intercellular roles and location: cell surface, extracellular, plasma membrane, plasma membrane transmembrane, receptor, transmembrane

Target: UTS2R
Identifier: Q9UKP6
Protein name: Urotensin-2 receptor